Curated chemical-gene interactions, Comparative Toxicogenomics Database
Organism: organism not stated

The compound results in decreased activity of protein:
- CYP1A2 (PMID 15834531)
- PTGS1 (PMID 11321505)
- PTGS2 (PMID 10594344)

The compound results in decreased susceptibility to protein:
- HGF (PMID 14751415)

The compound results in decreased activity of:
- PTGS2 (PMID 11419859)

The compound results in decreased expression of:
- PTGS2 (PMID 22168216)

The compound results in decreased expression of protein:
- PTGS2 (PMID 16879691)

Interactions in context:
- the compound inhibits the reaction [AGT protein alternative form results in increased expression of NCF1 protein] (PMID 15851630)
- the compound inhibits the reaction [Lead results in decreased expression of GUCY1B1 protein] (PMID 12761246)
- the compound inhibits the reaction [HGF protein results in increased abundance of Dinoprostone] (PMID 14751415)
- the compound inhibits the reaction [HGF protein results in increased expression of IL10 protein] (PMID 14751415)
- [the compound results in decreased activity of PTGS2 protein] inhibits the reaction [HGF protein results in increased abundance of Dinoprostone] (PMID 14751415)
- [the compound results in decreased activity of PTGS2 protein] inhibits the reaction [HGF protein results in increased expression of IL10 protein] (PMID 14751415)

Effects on cell and tissue processes:
- the compound inhibits the reaction [AGT protein alternative form results in increased regulation of blood pressure], in Blood Vessels (PMID 15851630)
- the compound inhibits the reaction [AGT protein alternative form results in increased response to oxidative stress], in Heart (PMID 15851630)

Compound: rofecoxib (MeSH C116926)
